Oxylipin biosynthesis in Phaseolus vulgaris (Kidney bean) (French bean)

Class: Lipid metabolism

Member: Linoleate 9S-lipoxygenase 1, gene LOXA, UniProt P27480, EC 1.13.11.58, 1.13.11.12
  (9Z,12Z)-octadecadienoate + O2 = (13S)-hydroperoxy-(9Z,11E)-octadecadienoate [RHEA:22780]
  (9Z,12Z,15Z)-octadecatrienoate + O2 = (13S)-hydroperoxy-(9Z,11E,15Z)-octadecatrienoate [RHEA:34495]
  (9Z,12Z)-octadecadienoate + O2 = (9S)-hydroperoxy-(10E,12Z)-octadecadienoate [RHEA:30291]
  Cofactors: Fe cation
  Location: Cytoplasm
  Evidence for the pathway: by sequence model
Member: Linoleate 9S-lipoxygenase, UniProt P27481, EC 1.13.11.58, 1.13.11.12
  (9Z,12Z)-octadecadienoate + O2 = (9S)-hydroperoxy-(10E,12Z)-octadecadienoate [RHEA:30291]
  (9Z,12Z)-octadecadienoate + O2 = (13S)-hydroperoxy-(9Z,11E)-octadecadienoate [RHEA:22780]
  (9Z,12Z,15Z)-octadecatrienoate + O2 = (13S)-hydroperoxy-(9Z,11E,15Z)-octadecatrienoate [RHEA:34495]
  Cofactors: Fe cation
  Location: Cytoplasm
  Evidence for the pathway: by sequence model
